Reactions and enzymes of one metabolic pathway
1. 3-(glutathion-S-yl)-3-methylhexan-1-ol + H2O = S-(6-hydroxy-4-methylhexan-4-yl)-L-cysteinylglycine + L-glutamate
   enzyme: glutathione gamma-glutamate hydrolase (EC 3.4.19.13) [Homo sapiens GGT1, GGT3P, GGT5, GGT6, GGT7; Mus musculus Ggt1, Ggt5, Ggt6, Ggt7; Saccharomyces cerevisiae S288C ECM38; Escherichia coli K-12 ggt; Arabidopsis thaliana GGT1, GGT2, GGT3; Bacillus subtilis subsp. subtilis str. 168 ggt, ywrD]
   note: natural substrates
   ids: MetaCyc RXN-19604
2. 3-(glutathion-S-yl)-3-methylhexan-1-ol + ATP + H2O = 3-(glutathion-S-yl)-3-methylhexan-1-ol + ADP + phosphate + H+
   enzyme: ABC-type glutathione-S-conjugate transporter (EC 7.6.2.3) [Homo sapiens ABCC1, ABCC2, ABCC3, ABCC4, ABCC6, ABCC10, ABCC11, RALBP1; Mus musculus Abcc1, Abcc2, Abcc3, Abcc4, Abcc6, Abcc10, Ralbp1; Saccharomyces cerevisiae S288C YCF1, YOR1]
   note: natural substrates
   ids: MetaCyc RXN-19605
Gene names in square brackets are Swiss-Prot proteins with that EC number.

Pathway: S-(6-hydroxy-4-methylhexan-4-yl)-L-cysteinylglycine biosynthesis (MetaCyc pathway; reactions matched in BKMS-react)